PEP3 (SGD:S000004138)
GO-CAM causal activity model. Organism: Saccharomyces cerevisiae S288C.

Annotated activities:
- PEP3 acts in Golgi to endosome transport [PMID 11422941]
- PEP3 acts in regulation of SNARE complex assembly [PMID 18385512]
- PEP3 acts in vacuole fusion, non-autophagic [PMID 10944212]
- PEP3 acts in obsolete vesicle docking involved in exocytosis [PMID 10978279]
- PEP3 acts in obsolete vesicle tethering [PMID 27307091]
- PEP3 acts in late endosome to vacuole transport [PMID 11422941]
- PEP3 has protein-macromolecule adaptor activity [PMID 11030345]
- PEP3 has zinc ion binding [PMID 30358795]
Other statements:
- PEP3 (contributes to phosphatidylinositol binding) [PMID 16601699]
- PEP3 (located in fungal-type vacuole membrane) [PMID 10944212]
- PEP3 (part of CORVET complex) [PMID 17488625]
- PEP3 (part of HOPS complex) [PMID 10944212]